Organism: Homo sapiens
Source: GPCRdb, subfamily

Members (8):
1. P2RY1, P2RY11, P2RY12, P2RY13, P2RY14, P2RY2, P2RY4, P2RY6

Category: P2Y receptors